CTP biosynthesis via de novo pathway in Pyrococcus furiosus (strain ATCC 43587 / DSM 3638 / JCM 8422 / Vc1)

Class: Pyrimidine metabolism

Sub-pathway: UDP from UMP (UMPK route)
Step 1 of 1: Uridylate kinase, gene pyrH (PF1407), UniProt Q8U122, EC 2.7.4.22
  UMP + ATP = UDP + ADP [RHEA:24400]
  Regulation: Inhibited by UTP.
  Location: Cytoplasm

Sub-pathway: CTP from UDP
Step 2 of 2: CTP synthase, gene pyrG (PF1839), UniProt Q8TZY6, EC 6.3.4.2
  UTP + L-glutamine + ATP + H2O = CTP + L-glutamate + ADP + phosphate + 2 H(+) [RHEA:26426]
  L-glutamine + H2O = L-glutamate + NH4(+) [RHEA:15889]
  UTP + NH4(+) + ATP = CTP + ADP + phosphate + 2 H(+) [RHEA:16597]
  Regulation: Allosterically activated by GTP, when glutamine is the substrate; GTP has no effect on the reaction when ammonia is the substrate. The allosteric effector GTP functions by stabilizing the protein conformation that binds the tetrahedral intermediate(s) formed during glutamine hydrolysis. Inhibited by the product CTP, via allosteric rather than competitive inhibition.
  Function: Catalyzes the ATP-dependent amination of UTP to CTP with either L-glutamine or ammonia as the source of nitrogen. Regulates intracellular CTP levels through interactions with the four ribonucleotide triphosphates.
  Evidence for the pathway: by sequence model
